Pathway figure: Glial IL-1B-induced upregulation of neuronal Nav1.7
Paper: Glial interleukin-1β upregulates neuronal sodium channel 1.7 in trigeminal ganglion contributing to temporomandibular joint inflammatory hypernociception in rats. Peng Zhang, et al. J Neuroinflammation. 2018;15:117. PMC5910598, F8

Caption: Diagram of glial IL-1β-induced upregulation of neuronal Nav1.7 contributed to TMJ inflammatory hypernociception through the COX-2/PGE2/EP2-evoked PKA/CREB signaling pathway. TMJ inflammation somehow activates SGCs, which activate the transcriptions of IL-1β and COX-2 leading to increase in PGE2 release from the SGCs to subsequently activate the neuronal EP2/PKA/CREB signaling pathway then leading to upregulation of Nav1.7 in neurons and finally the increase in the neuronal excitability, which amplifies the stimuli in the TMJ contributing to the development of TMJ inflammatory hypernociception. TG, trigeminal ganglion; N, neuron; SGC, satellite glial cells
